8:2 FTOH: biotransformation pathway (enviPath, enviPath-PFAS-2025)

Transformation steps:
1. 8:2 FTOH (C(CO)C(C(C(C(C(C(C(C(F)(F)F)(F)F)(F)F)(F)F)(F)F)(F)F)(F)F)(F)F) => CC1(C(C(=O)O)OC(C)(C(C)(C1(C)O)O)OCCC(C(C(C(C(C(C(C(F)(F)F)(F)F)(F)F)(F)F)(F)F)(F)F)(F)F)(F)F)O
2. 8:2 FTOH (C(CO)C(C(C(C(C(C(C(C(F)(F)F)(F)F)(F)F)(F)F)(F)F)(F)F)(F)F)(F)F) => C(C=O)C(C(C(C(C(C(C(C(F)(F)F)(F)F)(F)F)(F)F)(F)F)(F)F)(F)F)(F)F
3. 8:2 FTOH (C(CO)C(C(C(C(C(C(C(C(F)(F)F)(F)F)(F)F)(F)F)(F)F)(F)F)(F)F)(F)F) => C(C(C(C(C(F)(F)OS(=O)(=O)[O-])(F)F)(F)F)(F)F)(C(C(C(F)(F)F)(F)F)(F)F)(F)F
4. C(C=O)C(C(C(C(C(C(C(C(F)(F)F)(F)F)(F)F)(F)F)(F)F)(F)F)(F)F)(F)F => C(C(=O)[O-])C(C(C(C(C(C(C(C(F)(F)F)(F)F)(F)F)(F)F)(F)F)(F)F)(F)F)(F)F
5. C(C=O)C(C(C(C(C(C(C(C(F)(F)F)(F)F)(F)F)(F)F)(F)F)(F)F)(F)F)(F)F => 8:2 FTUAL (C(=C(C(C(C(C(C(C(C(F)(F)F)(F)F)(F)F)(F)F)(F)F)(F)F)(F)F)F)C=O)
6. C(C(=O)[O-])C(C(C(C(C(C(C(C(F)(F)F)(F)F)(F)F)(F)F)(F)F)(F)F)(F)F)(F)F => C(=O)(C(C(C(C(C(C(C(C(F)(F)F)(F)F)(F)F)(F)F)(F)F)(F)F)(F)F)(F)F)[O-]
7. C(C(=O)[O-])C(C(C(C(C(C(C(C(F)(F)F)(F)F)(F)F)(F)F)(F)F)(F)F)(F)F)(F)F => 7:3 FTUA (C(=C\C(C(C(C(C(C(C(F)(F)F)(F)F)(F)F)(F)F)(F)F)(F)F)(F)F)/C(=O)[O-])
8. 8:2 FTUAL (C(=C(C(C(C(C(C(C(C(F)(F)F)(F)F)(F)F)(F)F)(F)F)(F)F)(F)F)F)C=O) => C(CC(=O)NC(CSC(CC=O)C(C(C(C(C(C(C(F)(F)F)(F)F)(F)F)(F)F)(F)F)(F)F)(F)F)C(=O)NCC(=O)O)C(C(=O)O)N
9. 8:2 FTUAL (C(=C(C(C(C(C(C(C(C(F)(F)F)(F)F)(F)F)(F)F)(F)F)(F)F)(F)F)F)C=O) => C(C=O)C(=O)C(C(C(C(C(C(C(F)(F)F)(F)F)(F)F)(F)F)(F)F)(F)F)(F)F
10. 8:2 FTUAL (C(=C(C(C(C(C(C(C(C(F)(F)F)(F)F)(F)F)(F)F)(F)F)(F)F)(F)F)F)C=O) => 7:3 FTUA (C(=C\C(C(C(C(C(C(C(F)(F)F)(F)F)(F)F)(F)F)(F)F)(F)F)(F)F)/C(=O)[O-])
11. 7:3 FTUA (C(=C\C(C(C(C(C(C(C(F)(F)F)(F)F)(F)F)(F)F)(F)F)(F)F)(F)F)/C(=O)[O-]) => C(C(=O)C(C(C(C(C(C(C(F)(F)F)(F)F)(F)F)(F)F)(F)F)(F)F)(F)F)C(=O)[O-]
12. 7:3 FTUA (C(=C\C(C(C(C(C(C(C(F)(F)F)(F)F)(F)F)(F)F)(F)F)(F)F)(F)F)/C(=O)[O-]) => C(=O)(C(C(C(C(C(C(F)(F)F)(F)F)(F)F)(F)F)(F)F)(F)F)[O-]
13. 7:3 FTUA (C(=C\C(C(C(C(C(C(C(F)(F)F)(F)F)(F)F)(F)F)(F)F)(F)F)(F)F)/C(=O)[O-]) => C(CC(=O)NC(CS/C(=C\C(=O)[O-])/C(C(C(C(C(C(C(F)(F)F)(F)F)(F)F)(F)F)(F)F)(F)F)(F)F)C(=O)NCC(=O)O)C(C(=O)O)N
14. 7:3 FTUA (C(=C\C(C(C(C(C(C(C(F)(F)F)(F)F)(F)F)(F)F)(F)F)(F)F)(F)F)/C(=O)[O-]) => C(CC(C(C(C(C(C(C(F)(F)F)(F)F)(F)F)(F)F)(F)F)(F)F)(F)F)C(=O)[O-]
15. 7:3 FTUA (C(=C\C(C(C(C(C(C(C(F)(F)F)(F)F)(F)F)(F)F)(F)F)(F)F)(F)F)/C(=O)[O-]) => C(CC(C(C(C(C(C(C(F)(F)F)(F)F)(F)F)(F)F)(F)F)(F)F)(F)F)C(=O)[O-]
16. C(C=O)C(=O)C(C(C(C(C(C(C(F)(F)F)(F)F)(F)F)(F)F)(F)F)(F)F)(F)F => C(C(=O)C(C(C(C(C(C(C(F)(F)F)(F)F)(F)F)(F)F)(F)F)(F)F)(F)F)C(=O)[O-]
17. C(C(=O)C(C(C(C(C(C(C(F)(F)F)(F)F)(F)F)(F)F)(F)F)(F)F)(F)F)C(=O)[O-] => CC(=O)C(C(C(C(C(C(C(F)(F)F)(F)F)(F)F)(F)F)(F)F)(F)F)(F)F
18. C(C(=O)C(C(C(C(C(C(C(F)(F)F)(F)F)(F)F)(F)F)(F)F)(F)F)(F)F)C(=O)[O-] => PFOA (C(=O)(C(C(C(C(C(C(C(F)(F)F)(F)F)(F)F)(F)F)(F)F)(F)F)(F)F)O)
19. C(CC(C(C(C(C(C(C(F)(F)F)(F)F)(F)F)(F)F)(F)F)(F)F)(F)F)C(=O)[O-] => 7:3 FTUA (C(=C\C(C(C(C(C(C(C(F)(F)F)(F)F)(F)F)(F)F)(F)F)(F)F)(F)F)/C(=O)[O-])
20. CC(=O)C(C(C(C(C(C(C(F)(F)F)(F)F)(F)F)(F)F)(F)F)(F)F)(F)F => CC(C(C(C(C(C(C(C(F)(F)F)(F)F)(F)F)(F)F)(F)F)(F)F)(F)F)O
21. CC(=O)C(C(C(C(C(C(C(F)(F)F)(F)F)(F)F)(F)F)(F)F)(F)F)(F)F => PFOA (C(=O)(C(C(C(C(C(C(C(F)(F)F)(F)F)(F)F)(F)F)(F)F)(F)F)(F)F)O)